EC 2.3.2.13: protein-glutamine gamma-glutamyltransferase (BRENDA) (part 13 of 15)
Reaction: protein glutamine + alkylamine = protein N5-alkylglutamine + NH3

Lorand, L.; Iismaa, S.E. Transglutaminase diseases from biochemistry to the bedside (2019), FASEB J., 33, 3-12 .
Organisms: Homo sapiens, Mus musculus
Source tissue: corneocyte [Homo sapiens]; epidermis [Mus musculus, Homo sapiens]; erythrocyte [Homo sapiens, Mus musculus]; hair (follicle and cortex and cuticle of the hair shaft) [Homo sapiens]; hair follicle [Homo sapiens]; intestine [Mus musculus]; intestine (TG2 is not normally active in the lamina propria, but inflammatory signals have been implicated in its activation. Avirulent-reovirus in the presence of dietary gluten activates villous TG2) [Homo sapiens]; keratinocyte [Homo sapiens]; kidney [Mus musculus]; kidney (TG1 and TG2 are the most abundantly expressed TGs in normal kidney) [Homo sapiens]; TG3 is expressed in the cytoplasm of late-differentiating keratinocytes and corneocytes and in the cortex and cuticle of the hair shaft and hair follicles [Homo sapiens]; prostate gland (TG4 expression is restricted to the prostate gland) [Homo sapiens]; renal tubule epithelium [Homo sapiens]; skin [Mus musculus, Homo sapiens]
Variants: for analysis of the effect of TG2 deficiency, two independent groups of TG2 knockout mouse models are generated, one a global TG2 knockout fromconception and the other offering the versatility of the Cre/loxP site-specific recombination system to generate, in a temporally specific manner, global knockouts or tissue-specific knockouts [Mus musculus]
Names used: EPB42 [Homo sapiens]; protein 4.2 [Homo sapiens]; TG1 [Mus musculus, Homo sapiens]; TG2 [Homo sapiens, Mus musculus]; TG3 [Homo sapiens]; TG4 [Homo sapiens]; TG5 [Homo sapiens]; TG6 [Homo sapiens]; TG7 [Homo sapiens]; TGM1 [Mus musculus, Homo sapiens]; TGM2 [Homo sapiens, Mus musculus]; TGM3 [Homo sapiens]; TGM4 [Homo sapiens]; TGM5 [Homo sapiens]; TGM6 [Homo sapiens]; TGM7 [Homo sapiens]

Alvarez, R.G.; Karki, P.; Langleite, I.E.; Bakksjo, R.J.; Eichacker, L.A.; Furnes, C. Characterisation of a novel cold-adapted calcium-activated transglutaminase implications for medicine and food processing (2020), FEBS Open Bio, 10, 495-506 .
Organisms: Gadus morhua
Protein: V9I378
Natural substrates and products: casein glutamine + alkylamine -> casein N5-alkylglutamine + NH3; collagen glutamine + alkylamine -> collagen N5-alkylglutamine + NH3; gelatin glutamine + alkylamine -> gelatin N5-alkylglutamine + NH3; protein glutamine + alkylamine -> protein N5-alkylglutamine + NH3
Substrates and products: the recombinant transglutaminase crosslinks casein, collagen and gelatin; N,N'-dimethyl casein glutamine + monodansylcadaverine -> ? (the enzymatic activity of AcTG-1 is determined by measuring the fluorescence of monodansylcadaverine (MDC) crosslinking to N,N'-dimethyl casein upon exposure)
Metals and ions: Ca2+ (absolutely required, several calcium-binding sites in the enzyme are identified, Asn392, Asp394, Glu441, making the enzyme an appropriate model for studying structure-function relationships in the calcium-dependent transglutaminase family)
Inhibitors (-): EDTA (complete inhibition)
Function: physiological function (transglutaminases form extensively crosslinked, generally insoluble protein polymers. These structures are important for organisms in the formation of skin barrier, hair growth, wound healing and blood clotting. Transglutaminases are a family of enzymes that catalyse the cross-linking of proteins by forming covalent bonds between glutamine (Q) and lysine (K) residues in different polypeptides. Such isopeptide bonds created by TG are highly resistant to proteolysis and increase the mechanical stability of the modified proteins)
Expression: up-regulated (identification of a cold-adapted calcium-activated transglutaminase)
Subunits: x * 80000, recombinant detagged enzyme, SDS-PAGE
pH optimum: 8 (recombinant enzyme)
pH range: 6-10 (activity range at 16°C, recombinant enzyme)
Temperature optimum: 50 °C (recombinant enzyme)
Temperature range: 65 °C (the transglutaminase is active between 0 and 65°C, but is completely inactivated after 20 min at 70°C. The enzyme displays cold-adapted features, such as temperature instability combined with high catalytic efficiency at low temperatures (8-16°C), and optimal activity at 50°C)
Thermal stability: 20 °C (purified recombinant AcTG-1 is stable up to a temperature of 20°C. Above 20°C, AcTG-1 starts to lose activity and is completely inactivated at 70°C)
Cloning: full-length gene is cloned from the head kidney by RT-PCR and rapid amplification of cDNA ends, DNA and amino acid sequence determination and analysis, recombinant expression of His-tagged soluble enzyme in Escherichia coli upon induction at low temperature. The recombinant AcTG-1 is not altered by proteolytic degradation
Purification: recombinant His-tagged soluble enzyme from Escherichia coli by nickel affinity chromatography, the tag is cleaved off by TEV protease followed by ultrafiltration
Application: food industry (potential application of AcTG-1 as a biological cross-linker in the food industry, once binding occurs, fish fillets withstand further processing such as frying, boiling, freeze-thawing and chilling. The low-temperature activity and enzymatic properties of AcTG-1 appear to offer advantages over commercially available enzymatic glues in the food industry, overview)
Names used: AcTG-1; transglutaminase; transglutaminase 1

Sirikharin, R.; Soederhaell, I.; Soederhaell, K. Characterization of a cold-active transglutaminase from a crayfish, Pacifastacus leniusculus (2018), Fish Shellfish Immunol., 80, 546-549 .
Organisms: Cavia porcellus, Pacifastacus leniusculus
Protein: Tgm1 (A0A286XL02) [Cavia porcellus]; Q964D3 (from from Lake Erken, Schweden) [Pacifastacus leniusculus]
Natural substrates and products: protein glutamine + alkylamine -> protein N5-alkylglutamine + NH3 [Pacifastacus leniusculus, Cavia porcellus]
Substrates and products: casein glutamine + pentylamine -> casein N5-pentylglutamine + NH3 (the enzymatic activity of TGase is determined by measuring the fluorescence of MDC cross-linking to N,N'-dimethyl casein upon exposure) [Pacifastacus leniusculus, Cavia porcellus]; protein glutamine + alkylamine -> protein N5-alkylglutamine + NH3 (transglutaminases (TGases) catalyze a Ca2+-dependent acyl transfer reaction between the epsilon-amino group of lysine (acyl acceptors) and gamma-carboxamide groups of glutamine residues (acyl donors) and forms cross-links by catalyzing the isopeptide bond formation between Lys and Gln residues to form epsilon-(gamma-glutamyl)lysine bonds between appropriate substrates) [Pacifastacus leniusculus, Cavia porcellus]
Metals and ions: Ca2+ (dependent on) [Pacifastacus leniusculus, Cavia porcellus]
Inhibitors (-): EDTA (complete inhibition at 10 mM) [Cavia porcellus, Pacifastacus leniusculus]
KM: kinetics, comparison to the kinetics of commercial enzyme from guinea pig liver [Pacifastacus leniusculus, Cavia porcellus]; 0.00288 mM for pentylamine (pH 8.5, 4°C) [Pacifastacus leniusculus]; 0.0029 mM for pentylamine (pH 8.5, 22°C) [Pacifastacus leniusculus]; 0.0203 mM for pentylamine (pH 8.5, 22°C) [Cavia porcellus]
kcat: 0.0065 s-1 for pentylamine (pH 8.5, 4°C) [Pacifastacus leniusculus]; 0.0096 s-1 for pentylamine (pH 8.5, 22°C) [Pacifastacus leniusculus]; 0.064 s-1 for pentylamine (pH 8.5, 22°C) [Cavia porcellus]
kcat/KM: 2.26 mM-1 s-1 for pentylamine (pH 8.5, 4°C) [Pacifastacus leniusculus]; 3.15 mM-1 s-1 for pentylamine (pH 8.5, 22°C) [Cavia porcellus]; 3.31 mM-1 s-1 for pentylamine (pH 8.5, 22°C) [Pacifastacus leniusculus]
Function: evolution (crayfish TGase is adapted to have significant activity at low temperatures since crayfish are living in quite cold waters) [Pacifastacus leniusculus]; comparison of the crayfish enzyme to the commercial enzyme from guinea pig liver, which is highly active at 37°C [Pacifastacus leniusculus]; comparison of the crayfish enzyme, which is highly active at 4°C, to the commercial enzyme from guinea pig liver [Cavia porcellus]; physiological function (transglutaminases (TGases) catalyze a Ca2+-dependent acyl transfer reaction between the epsilon-amino group of lysine (acyl acceptors) and gamma-carboxamide groups of glutamine residues (acyl donors) and forms cross-links by catalyzing the isopeptide bond formation between Lys and Gln residues to form epsilon-(gamma-glutamyl) lysine bonds between appropriate substrates. This reaction is essential for physiological cell functions, such as in blood coagulation, during cell differentiation and survival, skin formation, and signal transduction) [Pacifastacus leniusculus, Cavia porcellus]
Source tissue: commercial preparation [Cavia porcellus]; hematopoietic cell [Pacifastacus leniusculus]; liver [Cavia porcellus]; signal crayfish is a 60 long-lived species and its natural habitat, fresh waters usually have a wide range of temperatures from below 7°C during winter and up to more than 20°C in summer [Pacifastacus leniusculus]
pH optimum: 8.5 [Pacifastacus leniusculus, Cavia porcellus]
pH range: 2-10 (activity range, low activity at pH 2.0, high activity at pH 7.4-8.5, maximal activity at pH 8.5, 60% of maximal activity at pH 10.0, profile overview) [Pacifastacus leniusculus, Cavia porcellus]
Temperature optimum: 22 °C (assay at room temperature) [Pacifastacus leniusculus, Cavia porcellus]
Temperature range: 4-37 °C (the guinea pig liver enzyme shows very low activity at 4°C and high activity at 37°C) [Cavia porcellus]; 4-22 °C (at 4°C, crayfish TGase shows high activity due to a decreasing Km value for pentylamine as a substrate, the kcat value is not affected at 22°C) [Pacifastacus leniusculus]
Names used: cold-active transglutaminase [Pacifastacus leniusculus]; TGase [Pacifastacus leniusculus]; TGase 1 [Cavia porcellus]; transglutaminase [Pacifastacus leniusculus]; transglutaminase 1 [Cavia porcellus]

Zhang, Y.; He, S.; Simpson, B.K. A cold active transglutaminase from Antarctic krill (Euphausia superba) purification, characterization and application in the modification of cold-set gelatin gel (2017), Food Chem., 232, 155-162 .
Organisms: Euphausia superba
Natural substrates and products: protein glutamine + alkylamine -> protein N5-alkylglutamine + NH3
Substrates and products: gelatin glutamine + alkylamine -> gelatin N5-alkylglutamine + NH3; N,N'-dimethyl casein glutamine + monodansylcadaverine -> ? (the enzymatic activity is determined by measuring the fluorescence of monodansylcadaverine (MDC) crosslinking to N,N'-dimethyl casein (DMC) exposure. Fluorescence intensity of MDC incorporated into DMC is measured at excitation and emission wavelengths of 350 and 480 nm, respectively)
Metals and ions: Ca2+ (required, best at 10 mM); Na+ (activates, best at 1.8 mM)
Inhibitors (-): (NH4)2SO4 (65.58% activity remaining at 10 mM); Ba2+ (22.55% activity remaining at 10 mM); Cu2+ (19.78% activity remaining at 10 mM); EGTA (42.93% activity remaining at 10 mM); iodoacetic acid (28.75% activity remaining at 10 mM); Mg2+ (53.52% activity remaining at 10 mM); Mn2+ (30.65% activity remaining at 10 mM); NEM (34.38% activity remaining at 10 mM); PCMB (1.62% activity remaining at 10 mM); PMSF (40.79% activity remaining at 10 mM); Zn2+ (20.12% activity remaining at 10 mM)
Specific activity: 53.518 µmol/min/mg (purified native enzyme, pH 7.5, 25°C)
Function: addition of TGase at 0.1 U/mg increases the gel strength, setting temperature, setting time, and melting temperature of cold-set gelatin gel
Subunits: x * 78000, SDS-PAGE
pH optimum: 8-9
pH range: 6-9 (80-100% of maximal activity within this range)
Temperature optimum: 10 °C
Temperature range: cold-active enzymes have more flexible structures compared with their mesophilic and thermophilic counterparts. This flexibility contributes to the high catalytic activity as well as the high temperature instability of cold active enzymes; 65 °C (most active at 0-10°C, the relative activity at 45°C, 55°C and 65°C declined to 50%, 47% and 44%, respectively)
Purification: native enzyme about 10.3fold from Antarctic krill by ammonium sulfate fractionation, dialysis, ultrafiltration, and cation exchange chromatography, followed by a second ultrafiltration, precipitation with 80-90% ethanol, and freeze drying
Application: food industry (gelatin is a soluble protein prepared by partial hydrolysis of collagen with widespread utility in food industry, and TGase has been used to enzymatically modify gelatin by forming cross-links to enhance its rheological properties. Gelatin can set to elastic gel on cooling below 35°C from disordered molecules to ordered network predominantly by hydrogen bonds, where TGase introduces additional covalent cross-linkages to improve gelation. Addition of TGase from Euphausia superba at 0.1 U/mg increases the gel strength, setting temperature, setting time, and melting temperature of cold-set gelatin gel. Properties of gelatin with addition of TGase purified from Antarctic krill, overview)
Names used: cold active transglutaminase; TGase; transglutaminase

Li, H.; Cui, Y.; Zhang, L.; Zhang, L.; Liu, H.; Yu, J. Optimization of recombinant Zea mays transglutaminase production and its influence on the functional properties of yogurt (2017), Food Sci. Biotechnol., 26, 723-730 .
Organisms: Zea mays
Natural substrates and products: protein glutamine + alkylamine -> protein N5-alkylglutamine + NH3
Substrates and products: N-CBZ-Gln-Gly + hydroxylamine -> ?
Metals and ions: Ca2+ (required)
Function: comparison of the recombinantly expressed enzyme TGZo from Zea mays with the microbial transglutaminase(MTG) enzymes from Streptomyces mobaraensis and Streptomyces hygroscopicus. TGZo has higher thermostability and wider range of pH than the MTGs from the Streptomyces strains. Texture analysis of cow milk yogurts cross-linked by different concentrations of TGZo and MTG; physiological function (transglutaminase is a transferase that catalyzes the acyl transfer reaction between the gamma-carboxamide group in glutamine residues and various primary amines in polyamine)
Variants: production of optimized Zea mays transglutaminase (TGZo) using Pichia pastoris strain GS115 (pPIC9K-tgzo), method optimization, overview
pH optimum: 8 (assay at)
Temperature optimum: 37 °C (assay at)
Cloning: recombinant overexpression of the enzyme in Pichia pastoris strain GS115
Application: food industry (recombinant enzyme TGZo from Zea mays is suitable for food processing. Cross-linking in proteins by TGase leads to the change of protein functionalities such as water-holding capacity, solubility, gelation property, emulsifying capacity, and nutritional value. TGZo from Zea mays is tested for cow milk yoghurt production, method evaluation, overview. Plackett-Burman design and response surface methodolog. Texture analysis of cow milk yogurts cross-linked by different concentrations of TGZo)
Names used: TGase; TGZo; transglutaminase

Ioannidis, N.E.; Malliarakis, D.; Torne, J.M.; Santos, M.; Kotzabasis, K. The over-expression of the plastidial transglutaminase from maize in Arabidopsis increases the activation threshold of photoprotection (2016), Front. Plant Sci., 7, 635 .
Organisms: Zea mays
Protein: tgz15 (Q6KF70)
Natural substrates and products: protein glutamine + alkylamine -> protein N5-alkylglutamine + NH3
Localisation: chloroplast
Source tissue: leaf
Cloning: gene tgz15, recombinant overexpression in Arabidopsis thaliana Col-0 via transfection with Agrobacterium tumefaciens strain C58C1, enzyme activity fluorescence measurements in vivo, analysis of the ultrastructure of Arabidopsis plants, wild-type and transformed plants, phenotypes, overview
Names used: plastidial transglutaminase; R-glutaminylpeptide-amine gamma-glutamyltransferase; TGase; tgz15

Alavi, F.; Emam-Djomeh, Z.; Salami, M.; Mohammadian, M. Effect of microbial transglutaminase on the mechanical properties and microstructure of acid-induced gels and emulsion gels produced from thermal denatured egg white proteins (2020), Int. J. Biol. Macromol., 153, 523-532 .
Organisms: Streptomyces mobaraensis
Protein: P81453
Function: effect of microbial transglutaminase on the mechanical properties and microstructure of acid-induced gels and emulsion gels produced from thermal denatured egg white proteins (TD-EWPs), overview. Impact of TGase on mechanical, rheological, and microstructural properties of cold-set EWP gels and emulsion gels produced from the TD-EWP. EWP is sufficiently cross-linked by MTGase
Source tissue: commercial preparation
Variants: effect of microbial transglutaminase on the mechanical properties and microstructure of acid-induced gels and emulsion gels produced from thermal denatured egg white proteins. Impact of TGase on mechanical, rheological, and microstructural properties of cold-set EWP gels and emulsion gels produced from the TD-EWP, preparation of cold-set TD-EWP emulsion gels reinforced with MTGase, size determination of emulsion droplets and evaluation of MTGase mediated-covalent cross-linking in gels and emulsion gels by SDS-PAGE, method, overview
pH optimum: 7.5 (assay at)
Temperature optimum: 40 °C (assay at)
Names used: microbial transglutaminase; MTGase; TGase; transglutaminase

Steffen, W.; Ko, F.C.; Patel, J.; Lyamichev, V.; Albert, T.J.; Benz, J.; Rudolph, M.G.; Bergmann, F.; Streidl, T.; Kratzsch, P.; Boenitz-Dulat, M.; Oelschlaegel, T.; Schraeml, M. Discovery of a microbial transglutaminase enabling highly site-specific labeling of proteins (2017), J. Biol. Chem., 292, 15622-15635 .
Organisms: Kutzneria albida, Kutzneria albida DSM 43870
Protein: KALB_7456 (W5WHY8) [Kutzneria albida, Kutzneria albida DSM 43870]
Natural substrates and products: protein glutamine + alkylamine -> protein N5-alkylglutamine + NH3 [Kutzneria albida, Kutzneria albida DSM 43870]
Substrates and products: microbial transglutaminase, MTG, from Kutzneria albida (KalbTG) exhibits no cross-reactivity with known MTG substrates or commonly used target proteins, such as antibodies. The motifs YRYRQ and RYESK are the best Gln and Lys substrates of KalbTG, respectively. Substrate specificity analysis, overview [Kutzneria albida, Kutzneria albida DSM 43870]
Inhibitors (-): ammonium (a natural inhibitor of the enzyme, prevents cross-linking activity) [Kutzneria albida]; N-(biotinyl)cadaverine [Kutzneria albida]
Variants: by first reacting a bifunctionalized peptide with the more specific KalbTG and in a second step with the less specific MTG from Streptomyces mobaraensis (UniProt ID P81453), a successful bio-orthogonal labeling system is demonstrated. Fusing the KalbTG recognition motif to an antibody allows for site-specific and ratio-controlled labeling using low label excess [Kutzneria albida]
pH optimum: 8 (assay at) [Kutzneria albida]
Temperature optimum: 37-42 °C (assay at) [Kutzneria albida]
Crystal structure: purified recombinant soluble KalbTG is crystallized at 22°C using the sitting drop vapor diffusion method by 1:1 mixing of 200 nl of 8 mg/ml protein in PBS with an unbuffered reservoir consisting of 0.2 M ammonium tartrate, and 20% PEG 3350, X-ray diffraction structure determination and analysis at 1.9 A resolution, structure modeling, the first 19 N-terminal amino acids (MGGGSTTAQAAAVAAPTPR) and the C-terminal artificial GGGSHis8 tag are disordered in the structure [Kutzneria albida]
Cloning: functional recombinant expression of N-terminally His-tagged soluble MTG in Escherichia coli strain Bl21 Tuner [Kutzneria albida]
Application: synthesis (the Kutzneria albida microbial transglutaminase enabling highly site-specific labeling of proteins. Its site specificity, favorable kinetics, ease of use, and cost-effective production render KalbTG an attractive tool for a broad range of applications, including production of therapeutic antibody-drug conjugates. The high activity and low molecular mass of KalbTG signifies a key advantage for mass production and enzymatic labeling purposes) [Kutzneria albida]
Names used: KalbTG [Kutzneria albida]; KALB_7456 [Kutzneria albida]; microbial transglutaminases [Kutzneria albida]; MTG [Kutzneria albida]

Wan, W.; He, D.; Xue, Z.; Zhang, Z. Specific mutation of transglutaminase gene from Streptomyces hygroscopicus H197 and characterization of microbial transglutaminase (2017), J. Biosci., 42, 537-546 .
Organisms: Streptomyces hygroscopicus, Streptomyces hygroscopicus H197
Protein: A0A291LTQ0 [Streptomyces hygroscopicus, Streptomyces hygroscopicus H197]
Natural substrates and products: protein glutamine + alkylamine -> protein N5-alkylglutamine + NH3 [Streptomyces hygroscopicus, Streptomyces hygroscopicus H197]
Substrates and products: N-CBZ-Gln-Gly + hydroxylamine -> L-CBZ-Gln(gamma-monohydroxamate)-Gly + NH3 [Streptomyces hygroscopicus, Streptomyces hygroscopicus H197]
Metals and ions: Ca2+ (required) [Streptomyces hygroscopicus]; NaCl (wild-type and truncated mutant MTGs show higher stability at 1-3% salinity) [Streptomyces hygroscopicus]
Activators (+): the inactive proform of the enzyme is activated by cleavage through trypsin [Streptomyces hygroscopicus]
Inhibitors (-): EDTA [Streptomyces hygroscopicus]; the amount of ammonia produced by cross-linking casein with the mutant MTG in the presence of 20% ethanol is less than the control [Streptomyces hygroscopicus]
Specific activity: 0.16 µmol/min/mg (purified recombinant wild-type enzyme, uncleaved, pH 6.0, 37°C) [Streptomyces hygroscopicus]; 0.22 µmol/min/mg (purified recombinant truncated enzyme mutant, uncleaved, pH 6.0, 37°C) [Streptomyces hygroscopicus]; 0.54 µmol/min/mg (purified recombinant wild-type enzyme, cleaved by trypsin, pH 6.0, 37°C) [Streptomyces hygroscopicus]; 0.69 µmol/min/mg (purified recombinant truncated enzyme mutant, cleaved by trypsin, pH 6.0, 37°C) [Streptomyces hygroscopicus]
Function: the MTG has a triplet active center Cys151-Asp342-His361 [Streptomyces hygroscopicus]
Localisation: extracellular (the enzyme is secreted) [Streptomyces hygroscopicus]; the truncated mutant enzyme remains an intracellular protein [Streptomyces hygroscopicus]
Post-translational modification: proteolytic modification (the inactive proform of the enzyme is activated by cleavage through trypsin) [Streptomyces hygroscopicus]
Variants: the enzyme is mutated by deleting a specific 84 bp fragment using overlapping extension PCR. The deletion of 28 amino acid residues fragment presents an external free state that results in the mutant MTG spatial configuration to be compressed and thus can enhance the stability or solubility of mutant MTG. The mutant MTG is more stable than the wild-type MTG at 50-60°C, at pH 4.0-9.0, at 7-9% salinity, 30-35% ethanol concentration, and in the presence of Li(I) and Ag(I). The mutant MTG is an intracellular expression protein and mainly expresses in soluble form [Streptomyces hygroscopicus]
pH optimum: 6-8 [Streptomyces hygroscopicus]
Temperature optimum: 40 °C [Streptomyces hygroscopicus]
Thermal stability: thermal inactivation of MTG: the residual activity is measured after the purified MTG is incubated at 60°C for 30 min in the presence of glycerol, sorbitol, mannitol, sucrose, cellulose, and PEG, respectively. About 60% activity of the mutant MTG and about 70% activity of the wild-type MTG are lost. At the given concentrations of different stabilizers, glycerol and sorbitol exhibit a higher stabilizing effect on the mutant MTG and more than 60% activity of the mutant MTG is preserved, while sorbitol and mannitol present a higher stabilizing effect on the wild-type MTG and about 60% activity of the wild MTG is retained [Streptomyces hygroscopicus]; 40 °C (wild-type and truncated mutant MTGs show higher stability at 40°C and 1-3% salinity) [Streptomyces hygroscopicus]
Stability: wild-type and truncated mutant MTGs show higher stability at 40°C and 1-3% salinity, polyhydroxy compounds, i.e. sucrose, cellulose, and PEG, as protein stabilizers can elevate MTG stability [Streptomyces hygroscopicus]
Organic solvents: Ethanol (wild-type and truncated mutant MTGs are strongly affected by ethanol. The presence of 20% ethanol does not evidently influence the cross-linking reaction of casein catalysed by the mutant MTG) [Streptomyces hygroscopicus]
Cloning: gene mtg, cloning and recombinant expression of His-tagged wild-type and truncated mutant enzymes in pro-form and inactive zymogen in Escherichia coli strain Rosetta (DE3) [Streptomyces hygroscopicus]
Purification: recombinant His-tagged wild-type and truncated mutant enzymes from Escherichia coli by nickel affinity chromatography, activation of inactive pro-MTG (mutant MTG and wild-type MTG) to a constant activity level is performed by adding trypsin at 30°C [Streptomyces hygroscopicus]
Names used: microbial transglutaminase [Streptomyces hygroscopicus]; MTG [Streptomyces hygroscopicus]; transglutaminase [Streptomyces hygroscopicus]

Zhang, L.; Rao, W.; Muhayimana, S.; Zhang, X.; Xu, J.; Xiao, C.; Huang, Q. Purification and biochemical characterization of a novel transglutaminase from Mythimna separata larvae (Noctuidae, Lepidoptera) (2018), J. Biotechnol., 265, 1-7 .
Organisms: Mythimna separata
Natural substrates and products: protein glutamine + alkylamine -> protein N5-alkylglutamine + NH3
Substrates and products: bovine serum albumin glutamine + alkylamine -> bovine serum albumin N5-alkylglutamine + NH3; casein glutamine + alkylamine -> casein N5-alkylglutamine + NH3; the formation of intermolecular cross-links of casein and bovine serum albumin polymerized by MsTGase in the presence of DTT is observed; N-CBZ-Gln-Gly + hydroxylamine -> L-CBZ-Gln(gamma-monohydroxamate)-Gly + NH3
Metals and ions: Ca2+ (required, activates); the enzyme does not possess metal ion at its catalytic active site
Activators (+): chlorpyrifos; spinosyn A (as spinosad, a mixture of spinosyn A und spinosyn D); spinosyn D (as spinosad, a mixture of spinosyn A und spinosyn D)
Inhibitors (-): Mg2+ (significant inhibition)
KM: 12.83 mM for N-Cbz-Gln-Gly (native enzyme, pH 7.5, 42°C)
Function: the N-terminal amino acid sequence of MsTGase is GKIEEG-LVI
Source tissue: larva
Subunits: x * 63500, SDS-PAGE
pH optimum: 7.5
Temperature optimum: 42 °C
Purification: native enzyme 48fold from larvae by gel filtration and anion exchange chromatography
Application: agriculture (physiological role of MsTGase and the potential impact of its regulation on MsTGase-associated pest management)
Names used: MsTGase; transglutaminase

Sun, H.; Kaartinen, M.T. Transglutaminase activity regulates differentiation, migration and fusion of osteoclasts via affecting actin dynamics (2018), J. Cell. Physiol., 233, 7497-7513 .
Organisms: Mus musculus
Protein: Tgm2 (P21981), F13a1 (Q8BH61), Tgm1 (Q9JLF6)
Inhibitors (-): monodansyl cadaverine; NC9 (potent inhibitor, NC9 inhibiting osteoclastogenesis, also inhibits differentiation, migration, and fusion of pre-osteoclasts as well as resorption activity of mature osteoclasts. NC9 increases RhoA levels and blocks podosome belt formation. The number of TRAP+ mononuclear pre-osteoclasts is significantly decreased by NC9 treatment for the first 2 days. The inhibitory effect ofNC9 on osteoclastogenesis as well as podosome belt formation is completely reversed with a Rho-family inhibitor Exoenzyme C3. Microtubule architecture, acetylation, and detyrosination of alpha-tubulin are not affected; potent inhibitor, NC9 inhibiting osteoclastogenesis, also inhibits differentiation, migration, and fusion of pre-osteoclasts as well as resorption activity of mature osteoclasts. NC9 increases RhoA levels and blocks podosome belt formation. The number of TRAP+ mononuclear pre-osteoclasts is significantly decreased by NC9 treatment for the first 2 days. The inhibitory effect ofNC9 on osteoclastogenesis as well as podosome belt formation is completely reversed with a Rho-family inhibitor Exoenzyme C3. Microtubule architecture, acetylation, and detyrosination of alpha-tubulin are not affected; potent inhibitor, NC9 inhibiting osteoclastogenesis, also inhibits differentiation, migration, and fusion of pre-osteoclasts as well as resorption activity of mature osteoclasts. NC9 increases RhoA levels and blocks podosome belt formation. The number of TRAP+ mononuclear pre-osteoclasts is significantly decreased by NC9 treatment for the first 2 days. The inhibitory effect ofNC9 on osteoclastogenesis as well as podosome belt formation is completely reversed with a Rho-family inhibitor Exoenzyme C3. Microtubule architecture, acetylation, and detyrosination of alpha-tubulin are not affected); T101; Z006
Function: malfunction (transglutaminase (TG) inhibitors are capable of blocking the entire osteoclastogenesis process. The most potent of the inhibitors, NC9 when added to cultures at different phases of osteoclastogenesis, inhibits differentiation, migration, and fusion of pre-osteoclasts as well as resorption activity of mature osteoclasts. NC9 increases RhoA levels and blocks podosome belt formation. The number of TRAP+ mononuclear pre-osteoclasts is significantly decreased by NC9 treatment for the first 2 days. The inhibitory effect of NC9 on osteoclastogenesis as well as podosome belt formation is completely reversed with a Rho-family inhibitor Exoenzyme C3. Microtubule architecture, acetylation, and detyrosination of alpha-tubulin are not affected); malfunction (transglutaminase (TG) inhibitors are capable of blocking the entire osteoclastogenesis process. The most potent of the inhibitors, NC9 when added to cultures at different phases of osteoclastogenesis, inhibits differentiation, migration, and fusion of pre-osteoclasts as well as resorption activity of mature osteoclasts. NC9 increases RhoA levels and blocks podosome belt formation. The number of TRAP+ mononuclear pre-osteoclasts is significantly decreased by NC9 treatment for the first 2 days. The inhibitory effect ofNC9 on osteoclastogenesis as well as podosome belt formation is completely reversed with a Rho-family inhibitor Exoenzyme C3. Microtubule architecture, acetylation, and detyrosination of alpha-tubulin are not affected); physiological function (transglutaminase (TG) activity regulates differentiation, migration, and fusion of osteoclasts via affecting actin dynamics. TG activity regulates actin dynamics in pre-osteoclasts. Increased osteoclast activity is responsible for bone destruction in diseases such as osteoporosis, periodontitis and rheumatoid arthritis. Analysis of the role of TG activity in osteoclastogenesis in vitro, overview. TG activity is required for pre-osteoclast migration)
Source tissue: bone marrow; macrophage; three TGs are expressed in macrophages and osteoclasts, i.e. TG1, TG2 and factor XIII-A, expression analysis of isozymes; osteoclast (bone resorbing cells, derive from monocyte/macrophage cell lineage)
Cloning: gene Tgm1, quantitative RT-PCR expression analysis
Names used: TG1; TG2; transglutaminase

Fotschki, J.; Wroblewska, B.; Fotschki, B.; Kalicki, B.; Rigby, N.; Mackie, A. Microbial transglutaminase alters the immunogenic potential and cross-reactivity of horse and cow milk proteins (2020), J. Dairy Sci., 103, 2153-2166 .
Organisms: Streptomyces mobaraensis
Protein: P81453
Natural substrates and products: alpha-casein glutamine + alkylamine -> alpha-casein N5-alkylglutamine + NH3; protein glutamine + alkylamine -> protein N5-alkylglutamine + NH3
Substrates and products: crosslinking activity and IgG reactivity after digestion with cow and horse milk proteins, detailed overview
Function: physiological function (microbial transglutaminase alters the immunogenic potential and cross-reactivity of horse and cow milk proteins. The effect of TG on immunoreactivity depends on enzyme quantity and milk protein type. Determination of immunoreactivity of milk proteins by competitive ELISA)
Application: microbial transglutaminase alters the immunogenic potential and cross-reactivity of horse and cow milk proteins. Possibility of reducing the immunoreactivity of horse milk proteins by microbial transglutaminase (TG) polymerization. The diet based on modified horse milk proteins could be an alternative for some patients with cow milk protein allergy
Names used: microbial transglutaminase